MNXR206663: reaction in the MetaNetX namespace

Reaction: (9R,10S)-9(10)-EpOME + H2O = 9,10-DHOME
Mass and charge balanced.
Compounds:
- (9R,10S)-9(10)-EpOME (MNXM1108384; chebi:86022), C18H32O3, charge 0, SMILES CCCCC/C=C\C[C@@H]1O[C@@H]1CCCCCCCC(=O)O
- H2O (WATER; mnx:WATER), H2O, charge 0, SMILES [H]O[H]
- 9,10-DHOME (MNXM1371824; hmdb:HMDB0004704), C18H34O4, charge 0, SMILES CCCCC/C=C\C[C@@H](O)[C@H](O)CCCCCCCC(=O)O

The same reaction in each source database:
- VMH RE3259C: Water + 9(10)-EpOME => 9,10-hydroxyoctadec-12(Z)-enoate
- VMH RE3259R: Water + 9(10)-EpOME => 9,10-hydroxyoctadec-12(Z)-enoate
